One subsystem of iEC1368_DH5a, a genome-scale metabolic model of Escherichia coli DH5[alpha]: 38 reactions and 29 genes.
The model file names no subsystems; reactions are grouped by the subsystem or pathway that their identifiers have in BiGG, VMH, KEGG or MetaCyc, so a group may be only a fragment of its pathway.

1. D-alanine-D-alanine dipeptidase, EC 3.4.13.22
   D-Alanyl-D-alanine + H2O -> 2 D-Alanine  (cytosol)
   Genes: DdpX [locus_3912]

2. Murein D,D-endopeptidase (murein3px4p) (periplasm)
   H2O + Two disacharide linked murein units, tripeptide crosslinked tetrapeptide (A2pm->D-ala) (middle of chain) -> Two linked disacharide tetrapeptide and tripeptide murein units (uncrosslinked, middle of chain)  (periplasm)
   Genes: DacB [locus_1654] or MepA [locus_879] or PbpG [locus_2554]

3. Murein lytic transglycosylase (murein4p3p) (periplasm)
   Two linked disacharide tetrapeptide and tripeptide murein units (uncrosslinked, middle of chain) -> N-Acetyl-D-glucosamine(anhydrous)N-Acetylmuramyl-tripeptide + N-Acetyl-D-glucosamine(anhydrous)N-Acetylmuramyl-tetrapeptide  (periplasm)
   Genes: EmtA [locus_3039] or MltF [locus_1271] or MltC [locus_2225] or Slt [locus_2401] or MltA [locus_506] or MltB [locus_386]

4. N-Acetyl-D-glucosamine(anhydrous)N-Acetylmuramyl-tripeptide amidase (periplasm)
   N-Acetyl-D-glucosamine(anhydrous)N-Acetylmuramyl-tripeptide + H2O -> L-alanine-D-glutamate-meso-2,6-diaminoheptanedioate + N-Acetyl-D-glucosamine(anhydrous)N-Acetylmuramic acid  (periplasm)
   Genes: AmiA [locus_1392] or AmiC [locus_507] or AmiB [locus_1199]

5. Tripeptide (LalaDgluMdap) transport via ABC system (periplasm)
   L-alanine-D-glutamate-meso-2,6-diaminoheptanedioate [periplasm] + ATP [cytosol] + H2O [cytosol] -> L-alanine-D-glutamate-meso-2,6-diaminoheptanedioate [cytosol] + ADP [cytosol] + H+ [cytosol] + Phosphate [cytosol]
   Genes: MppA [locus_3260] and OppB [locus_4337] and OppC [locus_4338] and OppD [locus_4339] and OppF [locus_4340]

6. L-alanyl-gamma-D-glutamyl-meso-diaminopimelate hydrolase
   L-alanine-D-glutamate-meso-2,6-diaminoheptanedioate + H2O -> Meso-2,6-Diaminoheptanedioate + L-alanine-D-glutamate  (cytosol)
   Genes: MpaA [locus_3256]

7. L-alanyl-gamma-glutamate epimerase, EC 5.1.1.20
   L-alanine-D-glutamate <-> L-alanine-L-glutamate  (cytosol)
   Genes: YcjG [locus_3255]

8. L-alanyl-gamma-L-glutamate peptidase, EC 3.4.13.18
   L-alanine-L-glutamate + H2O -> L-Alanine + L-Glutamate  (cytosol)
   Genes: PepD [locus_4178]

9. UDP-N-acetylmuramate:L-alanyl-gamma-D-glutamyl-meso-diaminopimelate ligase
   L-alanine-D-glutamate-meso-2,6-diaminoheptanedioate + ATP + UDP-N-acetylmuramate -> ADP + H+ + Phosphate + UDP-N-acetylmuramoyl-L-alanyl-D-gamma-glutamyl-meso-2,6-diaminopimelate  (cytosol)
   Genes: Mpl [locus_3419]

10. GlcNAc-anhMurNAc transport in via proton symport (periplasm)
   N-Acetyl-D-glucosamine(anhydrous)N-Acetylmuramic acid [periplasm] + H+ [periplasm] -> N-Acetyl-D-glucosamine(anhydrous)N-Acetylmuramic acid [cytosol] + H+ [cytosol]
   Genes: AmpG [locus_2308]

11. N-Acetyl-D-glucosamine(anhydrous)N-Acetylmuramyl beta -1,4-N-acetylglucosaminidase
   N-Acetyl-D-glucosamine(anhydrous)N-Acetylmuramic acid + H2O -> N-Acetyl-D-glucosamine + 1,6-anhydrous-N-Acetylmuramate  (cytosol)
   Genes: NagZ [locus_2785]

12. N-acetylglucosamine kinase, EC 2.7.1.59
   N-Acetyl-D-glucosamine + ATP -> N-Acetyl-D-glucosamine 6-phosphate + ADP + H+  (cytosol)
   Genes: NagK [locus_2797]

13. 1,6-anhydrous-N-Acetylmuramate kinase
   1,6-anhydrous-N-Acetylmuramate + ATP + H2O -> N-acetylmuramate 6-phosphate + ADP + H+  (cytosol)
   Genes: AnmK [locus_750]

14. GlcNAc-anhMurNAc tripeptide transport in via proton symport (periplasm)
   N-Acetyl-D-glucosamine(anhydrous)N-Acetylmuramyl-tripeptide [periplasm] + H+ [periplasm] -> N-Acetyl-D-glucosamine(anhydrous)N-Acetylmuramyl-tripeptide [cytosol] + H+ [cytosol]
   Genes: AmpG [locus_2308]

15. N-Acetyl-D-glucosamine(anhydrous)N-Acetylmuramyl-tripeptide amidase
   N-Acetyl-D-glucosamine(anhydrous)N-Acetylmuramyl-tripeptide + H2O -> L-alanine-D-glutamate-meso-2,6-diaminoheptanedioate + N-Acetyl-D-glucosamine(anhydrous)N-Acetylmuramic acid  (cytosol)
   Genes: AmpD [locus_1527]

16. N-Acetyl-D-glucosamine(anhydrous)N-Acetylmuramyl-tripeptide beta -1,4-N-acetylglucosaminidase
   N-Acetyl-D-glucosamine(anhydrous)N-Acetylmuramyl-tripeptide + H2O -> N-Acetyl-D-glucosamine + 1,6-anhydrous-N-Acetylmuramyl-tripeptide  (cytosol)
   Genes: NagZ [locus_2785]

17. Anhydrous-N-Acetylmuramyl-tripeptide amidase
   1,6-anhydrous-N-Acetylmuramyl-tripeptide + H2O -> L-alanine-D-glutamate-meso-2,6-diaminoheptanedioate + 1,6-anhydrous-N-Acetylmuramate  (cytosol)
   Genes: AmpD [locus_1527]

18. N-Acetyl-D-glucosamine(anhydrous)N-Acetylmuramyl-tetrapeptide amidase (periplasm)
   N-Acetyl-D-glucosamine(anhydrous)N-Acetylmuramyl-tetrapeptide + H2O -> L-alanine-D-glutamate-meso-2,6-diaminoheptanedioate-D-alanine + N-Acetyl-D-glucosamine(anhydrous)N-Acetylmuramic acid  (periplasm)
   Genes: AmiA [locus_1392] or AmiC [locus_507] or AmiB [locus_1199]

19. Tetrapeptide L,D-carboxypeptidase (periplasm)
   L-alanine-D-glutamate-meso-2,6-diaminoheptanedioate-D-alanine + H2O -> L-alanine-D-glutamate-meso-2,6-diaminoheptanedioate + D-Alanine  (periplasm)

20. Tetrapeptide (LalaDgluMdapDala) transport via ABC system (periplasm)
   L-alanine-D-glutamate-meso-2,6-diaminoheptanedioate-D-alanine [periplasm] + ATP [cytosol] + H2O [cytosol] -> L-alanine-D-glutamate-meso-2,6-diaminoheptanedioate-D-alanine [cytosol] + ADP [cytosol] + H+ [cytosol] + Phosphate [cytosol]
   Genes: OppA [locus_4336] and OppB [locus_4337] and OppC [locus_4338] and OppD [locus_4339] and OppF [locus_4340]

21. Tetrapeptide L,D-carboxypeptidase
   L-alanine-D-glutamate-meso-2,6-diaminoheptanedioate-D-alanine + H2O -> L-alanine-D-glutamate-meso-2,6-diaminoheptanedioate + D-Alanine  (cytosol)
   Genes: LdcA [locus_3038]

22. UDP-N-acetylmuramate:L-alanyl-gamma-D-glutamyl-meso-diaminopimelate-D-alanine ligase
   L-alanine-D-glutamate-meso-2,6-diaminoheptanedioate-D-alanine + ATP + UDP-N-acetylmuramate -> ADP + H+ + Phosphate + UDP-N-acetylmuramoyl-L-alanyl-D-gamma-glutamyl-meso-2,6-diaminopimelate-D-alanine  (cytosol)
   Genes: Mpl [locus_3419]

23. UDP-N-acetylmuramoyl-L-alanyl-D-gamma-glutamyl-meso-2,6-diaminopimelate-D-alanine L,D-carboxypeptidase
   H2O + UDP-N-acetylmuramoyl-L-alanyl-D-gamma-glutamyl-meso-2,6-diaminopimelate-D-alanine -> D-Alanine + UDP-N-acetylmuramoyl-L-alanyl-D-gamma-glutamyl-meso-2,6-diaminopimelate  (cytosol)
   Genes: LdcA [locus_3038]

24. N-Acetyl-D-glucosamine(anhydrous)N-Acetylmuramyl-tetrapeptide L,D-carboxypeptidase (periplasmic)
   N-Acetyl-D-glucosamine(anhydrous)N-Acetylmuramyl-tetrapeptide + H2O -> D-Alanine + N-Acetyl-D-glucosamine(anhydrous)N-Acetylmuramyl-tripeptide  (periplasm)

25. GlcNAc-anhMurNAc tetrapeptide transport in via proton symport (periplasm)
   N-Acetyl-D-glucosamine(anhydrous)N-Acetylmuramyl-tetrapeptide [periplasm] + H+ [periplasm] -> N-Acetyl-D-glucosamine(anhydrous)N-Acetylmuramyl-tetrapeptide [cytosol] + H+ [cytosol]
   Genes: AmpG [locus_2308]

26. N-Acetyl-D-glucosamine(anhydrous)N-Acetylmuramyl-tetrapeptide amidase
   N-Acetyl-D-glucosamine(anhydrous)N-Acetylmuramyl-tetrapeptide + H2O -> L-alanine-D-glutamate-meso-2,6-diaminoheptanedioate-D-alanine + N-Acetyl-D-glucosamine(anhydrous)N-Acetylmuramic acid  (cytosol)
   Genes: AmpD [locus_1527]

27. N-Acetyl-D-glucosamine(anhydrous)N-Acetylmuramyl-tetrapeptide L,D-carboxypeptidase
   N-Acetyl-D-glucosamine(anhydrous)N-Acetylmuramyl-tetrapeptide + H2O -> D-Alanine + N-Acetyl-D-glucosamine(anhydrous)N-Acetylmuramyl-tripeptide  (cytosol)
   Genes: LdcA [locus_3038]

28. N-Acetyl-D-glucosamine(anhydrous)N-Acetylmuramyl-tetrapeptide beta -1,4-N-acetylglucosaminidase
   N-Acetyl-D-glucosamine(anhydrous)N-Acetylmuramyl-tetrapeptide + H2O -> N-Acetyl-D-glucosamine + 1,6-anhydrous-N-Acetylmuramyl-tetrapeptide  (cytosol)
   Genes: NagZ [locus_2785]

29. Anhydrous-N-Acetylmuramyl-tetrapeptide amidase
   1,6-anhydrous-N-Acetylmuramyl-tetrapeptide + H2O -> L-alanine-D-glutamate-meso-2,6-diaminoheptanedioate-D-alanine + 1,6-anhydrous-N-Acetylmuramate  (cytosol)
   Genes: AmpD [locus_1527]

30. Anhydrous-N-Acetylmuramyl-tetrapeptide L,D-carboxypeptidase
   1,6-anhydrous-N-Acetylmuramyl-tetrapeptide + H2O -> D-Alanine + 1,6-anhydrous-N-Acetylmuramyl-tripeptide  (cytosol)
   Genes: LdcA [locus_3038]

31. Murein D,D-endopeptidase (murein5px4p) (periplasm)
   H2O + Two disacharide linked murein units, pentapeptide crosslinked tetrapeptide (A2pm->D-ala) (middle of chain) -> Two linked disacharide pentapeptide and tetrapeptide murein units (uncrosslinked, middle of chain)  (periplasm)
   Genes: DacB [locus_1654] or MepA [locus_879] or PbpG [locus_2554]

32. Murein D,D-endopeptidase (murein4px4px4p) (periplasm)
   H2O + Three disacharide linked murein units (tetrapeptide crosslinked tetrapeptide (A2pm->D-ala) & tetrapeptide corsslinked tetrapeptide (A2pm->D-ala)) (middle of chain) -> Three disacharide linked murein units (tetrapeptide crosslinked tetrapeptide (A2pm->D-ala), one uncrosslinked tetrapaptide) (middle of chain)  (periplasm)
   Genes: DacB [locus_1654] or MepA [locus_879] or PbpG [locus_2554]

33. Murein lytic transglycosylase (murein4px4p4p) (periplasm)
   Three disacharide linked murein units (tetrapeptide crosslinked tetrapeptide (A2pm->D-ala), one uncrosslinked tetrapaptide) (middle of chain) -> N-Acetyl-D-glucosamine(anhydrous)N-Acetylmuramyl-tetrapeptide + Two disacharide linked murein units, tetrapeptide corsslinked tetrapeptide (A2pm->D-ala) (middle of chain)  (periplasm)
   Genes: MltB [locus_386] or EmtA [locus_3039] or MltC [locus_2225] or MltF [locus_1271] or Slt [locus_2401] or MltA [locus_506]

34. Murein D,D-endopeptidase (murein4px4p) (periplasm)
   H2O + Two disacharide linked murein units, tetrapeptide corsslinked tetrapeptide (A2pm->D-ala) (middle of chain) -> Two linked disacharide tetrapeptide murein units (uncrosslinked, middle of chain)  (periplasm)
   Genes: DacB [locus_1654] or MepA [locus_879] or PbpG [locus_2554]

35. Murein lytic transglycosylase (murein4p4p) (periplasm)
   Two linked disacharide tetrapeptide murein units (uncrosslinked, middle of chain) -> 2 N-Acetyl-D-glucosamine(anhydrous)N-Acetylmuramyl-tetrapeptide  (periplasm)
   Genes: MltF [locus_1271] or MltC [locus_2225] or Slt [locus_2401] or MltA [locus_506] or MltB [locus_386] or EmtA [locus_3039]

36. Murein L,D-endopeptidase (murein3px3p) (periplasm)
   H2O + Two disacharide linked murein units, tripeptide crosslinked tripeptide (A2pm->A2pm) (middle of chain) -> Two linked disacharide tripeptide murein units (uncrosslinked, middle of chain)  (periplasm)

37. Murein lytic transglycosylase (murein3p3p) (periplasm)
   Two linked disacharide tripeptide murein units (uncrosslinked, middle of chain) -> 2 N-Acetyl-D-glucosamine(anhydrous)N-Acetylmuramyl-tripeptide  (periplasm)
   Genes: EmtA [locus_3039] or MltC [locus_2225] or MltF [locus_1271] or Slt [locus_2401] or MltA [locus_506] or MltB [locus_386]

38. Murein L,D-endopeptidase (murein5px3p) (periplasm)
   H2O + Two disacharide linked murein units, pentapeptide corsslinked tripeptide (A2pm->A2pm) (middle of chain) -> Two linked disacharide pentapeptide and tripeptide murein units (uncrosslinked, middle of chain)  (periplasm)

Genes: MppA, OppB, OppC, OppD, OppF, LdcA, OppA, NagK, AmpD, AmiA, AmiC, AmiB, NagZ, AmpG, AnmK, DdpX, YcjG, MpaA, PepD, DacB, MepA, PbpG, MltF, MltC, Slt, MltA, MltB, EmtA, Mpl

Subsystem: Murein Recycling